# E2F4
Organism: Homo sapiens
Identifier: Q16254
Protein name: Transcription factor E2F4

Regulation collected from pathway and interaction resources:
1. RBL1 (Retinoblastoma-like protein 1) activates E2F4 [CancerCellMap, Cui2007, DIP, ELM, HINT, HPRD, Lit-BM-17, NetPath, SPIKE, Wang; PMID 12150994, 7958925, 8643455, 9144196, 9724731, 27567532, 16360038, 8816797, 9343408, 11573202, 17671431, 7958924, 8657117, 9501179, 9858615, 15838517]
2. RBL2 (Retinoblastoma-like protein 2) activates E2F4 [CancerCellMap, HINT, HPRD, IntAct, Lit-BM-17, NetPath, SPIKE, Wang; PMID 8657117, 9144196, 12006580, 16600870, 17531812, 20133863, 22002537, 7892279, 9343408, 11573202, 17159899, 17671431, 23108140, 9121766, 9858615, 15838517]
3. CCND1 (G1/S-specific cyclin-D1) inhibits E2F4 [ACSN; PMID 10385618, 10498883, 12006580, 15279786, 16236519, 17303408, 17660363, 18590585, 18786381, 19075565, 20068082, 7575488, 9736735]
4. TRRAP (Transformation/transcription domain-associated protein) acts on E2F4 [HPRD, PhosphoPoint, SPIKE, Wang; PMID 11418595, 17145710]
5. CEBPB (CCAAT/enhancer-binding protein beta) activates E2F4 [SPIKE; PMID 16959612]
6. MAPK3 (Mitogen-activated protein kinase 3) acts on E2F4 [PhosphoSite, iPTMnet; PMID 23919615]
7. SMAD2 (SMAD family member 2) activates E2F4 [HPRD, Wang; PMID 12150994]
8. SMAD3 (SMAD family member 3) activates E2F4 [HPRD, NetPath, SPIKE, Wang; PMID 12150994]
9. SMAD4 (SMAD family member 4) activates E2F4 [CancerCellMap, NetPath, Wang; PMID 12150994]
10. Signalling regulators without a cited paper, each acts on E2F4: CDK1, CHEK1, MAP3K7, PBK, SRC, TTK [PhosphoPoint]
11. Signalling regulators without a cited paper, each activates E2F4: ETV3 [Cui2007, Wang]
12. Signalling regulators without a cited paper, each inhibits E2F4: TP53BP1 [Wang]
13. TP53 (Cellular tumor antigen p53) induces transcription of E2F4 [ExTRI, GEREDB, HOCOMOCO, RegNetwork, TRED, DoRothEA confidence C; PMID 10619603, 11032828]
14. ZBTB7A (Zinc finger and BTB domain-containing protein 7A) represses transcription of E2F4 [ExTRI, NTNU.Curated; PMID 18368381, 22447046]
15. HCFC1 (Host cell factor 1) represses transcription of E2F4 [TRRUST; PMID 17612494]
16. RBL2 (Retinoblastoma-like protein 2) regulates transcription of E2F4 [TRRUST; PMID 8575214]
17. TFDP3 (Transcription factor Dp family member 3) represses transcription of E2F4 [GOA; PMID 17062573]
18. TRIM28 (Transcription intermediary factor 1-beta) represses transcription of E2F4 [TRRUST; PMID 23060449]
19. Phosphorylation at Ser244 by MAPK3 [PhosphoSite]
20. Phosphorylation at Ser384 by MAPK3 [PhosphoSite]
21. Binding partners, no direction known: ARID3A [HPRD, SPIKE; PMID 15017387]; E2F4 [CancerCellMap, NetPath; PMID 12150994, 9144196, 11027571, 7958925, 8643455, 8657117, 8832394, 9858615]; E2F5 [CancerCellMap, NetPath, Wang; PMID 12150994]; HCFC1 [ELM, LMPID, Lit-BM-17; PMID 16633736, 17612494]; HDAC1 [DIP, Wang; PMID 9724731]; LIN9 [HINT, IntAct, SPIKE; PMID 17159899, 17531812, 33961781]; RB1 [CancerCellMap, DIP, ELM, HINT, HPRD, IntAct, Lit-BM-17, NetPath, Wang; PMID 8657117, 27567532, 10869426, 16360038, 34591612, 34591642, 9380698, 7958924, 9501179, 9858615, 11027571]; TFDP1 [CancerCellMap, DIP, HINT, HPRD, HuRI, IntAct, Lit-BM-17, NetPath, Wang; PMID 12150994, 7958925, 8657117, 16360038, 28439018, 7892279, 7958924, 9199321, 9343408, 10540350, 32296183, 27705803, 9501179]; TFDP2 [BioGRID, CancerCellMap, DIP, HINT, HPRD, HuRI, IntAct, Lit-BM-17, NetPath, SPIKE, Wang; PMID 10090723, 8832394, 9144196, 16360038, 33961781, 26186194, 9501179]

Intercellular roles and location: intracellular
NetPath pathways: Transforming growth factor beta (TGF-beta) receptor